ST3GAL2: pathway-derived functional interactions
Reactome functional interaction network. Organism: Homo sapiens.

- ST3GAL2 acts on [catalysis] ACAN, FMOD, KERA, LUM, MUC1, MUC12, MUC13, MUC15, MUC16, MUC17, MUC19, MUC2, MUC20, MUC21, MUC3A, MUC3B, MUC4, MUC5AC, MUC5B, MUC6, MUC7, MUCL1, OGN, OMD, PRELP.